a Biosynthetic pathway of glycyrrhetinic acid constructed in S
Efficient production of glycyrrhetinic acid in metabolically engineered Saccharomyces cerevisiae via an integrated strategy. Caixia Wang, et al. Microb Cell Fact. 2019;18:95. PMC6540369, F1

a Biosynthetic pathway of glycyrrhetinic acid constructed in S. cerevisiae. IPP: isopentenyl pyrophosphate; DMAPP: dimethylallyl pyrophosphate; GPP: geranyl diphosphate; FPP: farnesyl diphosphate; GGPP: geranylgeranyl pyrophosphate; ERG10: acetyl-CoA C-acetyltransferase; ERG13: hydroxymethylglutaryl-CoA synthase; tHMG1: truncated 3-hydroxy-3-methylglutaryl-CoA reductase 1; ERG12: mevalonate kinase; ERG8: phosphomevalonate kinase; ERG19: diphosphomevalonate decarboxylase; IDI1: dimethylallyl diphosphate isomerase; ERG20: Farnesyl pyrophosphate synthetase; ERG9: squalene synthase; ERG1: squalene epoxidase; β-AS: β-amyrin synthase; AtCPR1: cytochrome P450 reductase from Arabidopsis thaliana; CYP88D6: β-amyrin 11-oxidase; CYP72A154: 11-oxo-beta-amyrin 30-oxidase; b Biosynthetic pathway of ergosterol in S. cerevisiae. BTS1: arnesyltranstransferase; ERG7: lanosterol synthase; ERG11: sterol 14-demethylase; ERG24delta(14)-sterol reductase; ERG25: methylsterol monooxygenase; ERG26: sterol-4-alpha-carboxylate 3-dehydrogenase; ERG27: 3-keto-steroid reductase; ERG28: ergosterol biosynthesis 28; ERG2: C-8 sterol isomerase; ERG3: C-5 sterol desaturase; ERG4: delta(24(24(1)))-sterol reductase; ERG5: C-22 sterol desaturase; ERG6: sterol 24-C-methyltransferase

Automatic matches of the figure's words to Homo sapiens gene names (unchecked): KLHL27, ID2, BAS, ERG28
